EC 1.17.1.4: xanthine dehydrogenase (BRENDA) (part 1 of 9)
Reaction: xanthine + NAD+ + H2O = Urate + NADH + H+
Class: Oxidoreductases > Acting on CH or CH2 groups > With NAD+ or NADP+ as acceptor
Synonyms: AtXDH1, EC 1.1.1.204, EC 1.2.1.37, More, NAD-xanthine dehydrogenase, PaoABC, Retinol dehydrogenase, Rosy locus protein, xanthine dehydrogenase, xanthine oxidoreductase, xanthine-NAD oxidoreductase, xanthine/NAD+ oxidoreductase, xanthine:NAD+ oxidoreductase, XDH, XDH/XO, XDH1, XOR, YagR, YagS, YagT
BRENDA pathways: propanol degradation; purine metabolism; tryptophan metabolism
KEGG pathways: Biosynthesis of secondary metabolites; Glycolysis / Gluconeogenesis; Microbial metabolism in diverse environments; Purine metabolism; Pyruvate metabolism; Tryptophan metabolism
MetaCyc pathways: L-tryptophan degradation V (side chain pathway); L-tryptophan degradation X (mammalian, via tryptamine); adenosine nucleotides degradation I; adenosine nucleotides degradation II; caffeine degradation III (bacteria, via demethylation); ethanol degradation II; ethanol degradation III; ethanol degradation IV; guanosine nucleotides degradation I; guanosine nucleotides degradation II; guanosine nucleotides degradation III; hypotaurine degradation; inosine 5'-phosphate degradation; isopropylamine degradation; purine nucleobases degradation II (anaerobic); theophylline degradation; trans-caffeate degradation (aerobic)

Protein in Rhodobacter capsulatus: studied in [Truglio 2002, Aretz 1981, Leimkuhler 2004, Neumann 2006, Pauff 2007, Nishino 2008, Schumann 2008, Cao 2011, Kalimuthu 2012, Wang 2016, Reschke 2017]; expression in Escherichia coli [Leimkuhler 2003]; xdhA (O54050) [BRENDA reference 704636]; xdhA (O54050), xdhB (O54051) (small and large subunits encoded by genes xdhA and xdhB) [Sarauli 2016, Hall 2014]; xdhA (O54050), xdhB (O54051), xdhC (Q9X7K2) (small and large subunits encoded by genes xdhA and xdhB, and chaperone encoded by gene xdhC) [Wang 2017a]; xdhA (O54050), xdhB (O54051) (genes XdhA and XdhB) [Wang 2017b]
Reaction and mechanism in Rhodobacter capsulatus: xanthine + NAD+ + H2O = urate + NADH + H+ (the catalytic sequence of Rhodobacter capsulatus XDH is initiated by abstraction of a proton from the Mo-OH group by the highly conserved active site subunit B residue Glu730, followed by nucleophilic attack of the resulting Mo-O on the carbon center of the substrate (C-2 in hypoxanthine and C-8 in xanthine) and concomitant hydride transfer to the Mo-S of the molybdenum center, reaction and substrate binding mechanisms, overview) [BRENDA reference 704636]; xanthine + NAD+ + H2O = urate + NADH + H+ reaction mechanism, The reaction is initiated by proton abstraction from the Mo-OH group by Glu730, the active-site base, followed by nucleophilic attack on the carbon to be hydroxylated, and hydride transfer to the Mo-S double bond. Suitable substrate orientation, overview. Arg310 is involved in stablizing the transition state in the course of nucleophilic attack, overview [Cao 2011]; xanthine + NAD+ + H2O = urate + NADH + H+ (a reaction mechanism for XDH is suggested in which an initial oxo rather than a hydroxo group and the sulfido ligand are essential for xanthine oxidation) [Reschke 2017]
Natural substrates and products in Rhodobacter capsulatus: hypoxanthine + NAD+ + H2O -> xanthine + NADH + H+ [Truglio 2002, Nishino 2008, BRENDA reference 704636]; xanthine + NAD+ + H2O -> urate + NADH [Truglio 2002]; xanthine + O2 + H2O -> urate + O2- + 2 H+ [Truglio 2002]; hypoxanthine + NAD+ + H+ + O2- + H2O => xanthine + NADH + H2O2 (preferred substrate) [Aretz 1981]; xanthine + NAD+ + H2O -> urate + NADH (67% of the activity compared to hypoxanthine) [Aretz 1981]; xanthine dehydrogenase, XDH, can be converted to xanthine oxidase, XO, by a highly sophisticated mechanism, overview. The transition seems to involve a thermodynamic equilibrium between XDH and XO, disulfide bond formation or proteolysis can then lock the enzyme in the XO form. XDH and XO forms are in a thermodynamic equilibrium with a relatively low energy barrier between the two forms [Nishino 2008]; xanthine + NAD+ + H2O -> urate + NADH + H+ [Nishino 2008, Schumann 2008, BRENDA reference 704636, Wang 2017a, Wang 2016, Reschke 2017, Hall 2014]; hypoxanthine + NAD+ + 2 H2O -> urate + NADH + H+ [Sarauli 2016]; xanthine + NAD+ + H2O -> urate + NADH + H+ (when catalyzing the sequential oxidation of hypoxanthine to xanthine to uric acid, XDH uses the NAD+ as final electron receptor to produce NADH) [Wang 2017b]
Substrates and products in Rhodobacter capsulatus: 4-hydroxypyrazolo(3,4-d)pyrimidine + nitroblue tetrazolium + H2O -> 4,6-dihydroxypyrazolo(3,4-d)pyrimidine + reduced nitroblue tetrazolium (i.e. allopurinol) [Truglio 2002]; 1-methylhypoxanthine + NAD+ + H2O -> 1-methylxanthine + NADH (10% of the activity compared to hypoxanthine) [Aretz 1981]; 1-methylxanthine + NAD+ + H2O -> 1-methylurate + NADH (10% of the activity compared to hypoxanthine) [Aretz 1981]; 2-hydroxypurine + NAD+ + H2O -> ? + NADH (35% of the activity compared to hypoxanthine, purine not oxidized) [Aretz 1981]; 6,8-dihydropurine + NAD+ + H2O -> ? + NADH (50% of the activity compared to hypoxanthine) [Aretz 1981]; 8-azahypoxanthine + NAD+ + H2O -> 8-azaxanthine + NADH (39% 0f the activity compared to hypoxanthine) [Aretz 1981]; NAD(P)H + H+ + oxidized 2,6-dichlorophenolindophenol <=> NAD(P)+ + reduced 2,6-dichlorophenolindophenol [Aretz 1981]; acetaldehyde + 2,6-dichloroindophenol + H2O -> ? (0.1% of activity with xanthine) [Leimkuhler 2003]; glyceraldehyde + 2,6-dichloroindophenol + H2O -> ? (0.3% of activity with xanthine) [Leimkuhler 2003]; hypoxanthine + NAD+ + H+ + O2- + H2O -> xanthine + NADH + H2O2 (19% of activity with xanthine) [Leimkuhler 2003]; pterin + 2,6-dichloroindophenol + H2O -> ? (9.7% of activity with xanthine) [Leimkuhler 2003]; purine + 2,6-dichloroindophenol + H2O -> ? (8.5% of activity with xanthine) [Leimkuhler 2003]; xanthine + NAD+ + H2O -> urate + NADH [Leimkuhler 2003, Leimkuhler 2004]; 1-methylxanthine + NAD+ + H2O -> 1-methylurate + NADH + H+ (10fold reduced kred-value compared to xanthine) [Pauff 2007]; 1-methylxanthine + NAD+ + H2O -> 1-methylurate + NADH + H+ (rather less effective than xanthine as a substrate) [Pauff 2007]; 2,6-diaminopurine + NAD+ + H2O -> ? + NADH + H+ (poor substrate) [Pauff 2007]; 2-hydroxy-6-methylpurine + NAD+ + H2O -> ? + NADH + H+ (poor substrate) [Pauff 2007]; 2-thioxanthine + NAD+ + H2O -> 2-thiourate + NADH + H+ (good substrate) [Pauff 2007]; 2-thioxanthine + NAD+ + H2O -> 2-thiourate + NADH + H+ (effective substrate) [Pauff 2007]; 6-thioxanthine + NAD+ + H2O -> ? + NADH + H+ (good substrate) [Pauff 2007]; 6-thioxanthine + NAD+ + H2O -> 6-thiourate + NADH + H+ (effective substrate) [Pauff 2007]; model in which good substrates are bound correctly in the active site in an orientation that allows Arg310 to stabilize the transition state for the first step of the overall reaction via an electrostatic interaction at the C-6 position, thereby accelerating the reaction rate. Poor substrates bind upside down relative to this correct orientation and are unable to avail themselves of the additional catalytic power provided by Arg310 in wild-type enzyme but are significantly less affected by mutations at this position. Analysis of rapid reaction kinetic parameters [Pauff 2007]
Substrates and products in Rhodobacter capsulatus: xanthine + NAD+ + H2O -> urate + NADH + H+ [Pauff 2007, Wang 2017b]; xanthine + DCIP + H2O -> urate + reduced DCIP [Schumann 2008]; hypoxanthine + NAD+ + H2O -> xanthine + NADH + H+ (mechanism of substrate binding at the active site, importance of beta subunit residue Glu232 for substrate positioning, overview. The oxygen atom at the C-6 position of both substrates is oriented toward ArgB-310 in the active site) [BRENDA reference 704636]; xanthine + NAD+ + H2O -> urate + NADH + H+ (mechanism of substrate binding at the active site, importance of beta subunit residue Glu232 for substrate positioning, overview. The oxygen atom at the C-6 position of both substrates is oriented toward ArgB-310 in the active site) [BRENDA reference 704636]; xanthine and 2-hydroxy-6-methylpurine are substrates. Substrate binding structures, overview; products: (not stated) [Cao 2011]; hypoxanthine + uric acid imine -> ? (uric acid in its 2-electron oxidized form is able to act as an artificial electron acceptor from XDH in an electrochemically driven catalytic system) [Kalimuthu 2012]; xanthine + ureic acid imine -> ? (uric acid in its 2-electron oxidized form is able to act as an artificial electron acceptor from XDH in an electrochemically driven catalytic system) [Kalimuthu 2012]; pH-dependent bioelectrocatalytic activity of the redox enzyme xanthine dehydrogenase (XDH) in the presence of sulfonated polyaniline PMSA1 (poly(2-methoxyaniline-5-sulfonic acid)-co-aniline), electron transfer from the hypoxanthine (HX)-reduced enzyme to the polymer. The enzyme shows bioelectrocatalytic activity on indium tin oxide (ITO) electrodes, when the polymer is present. Depending on solution pH, different processes can be identified. Not only product-based communication with the electrode but also efficient polymer-supported bioelectrocatalysis occur. Substrate-dependent catalytic currents can be obtained in acidic and neutral solutions, although the highest activity of XDH with natural reaction partners is in the alkaline region. Operation of the enzyme electrode without addition of the natural cofactor of XDH is feasible. Method development and evaluation, overview [Sarauli 2016]; The enzyme catalyzes the oxidation of purines, pterin and aldehydes with NAD+ or NADP+ as electron acceptor, and in some species can be transformed to xanthine oxidase (EC 1.17.3.2, XOD) capable of utilizing oxygen as the electron acceptor [Wang 2016]; ionized Glu232 of wild-type enzyme plays an important role in catalysis by discriminating against the monoanionic form of xanthine [Hall 2014]
Substrates and products in Rhodobacter capsulatus: xanthine + NAD+ + H2O -> urate + NADH + H+ (product release is principally rate-limiting in catalysis) [Hall 2014]
Cofactors in Rhodobacter capsulatus: NAD+ (cannot be replaced by NADP+) [Aretz 1981]; NADH [Aretz 1981]; FAD (0.9 mol per subunit) [Leimkuhler 2003]; molybdopterin (protein XdhC binds molybdenum cofactor in stoichiometric amounts, which subsequently can be inserted into molybdenum-free apoxanthine dehydrogenase. Protein XdhC is required for the stabilization of the sulfurated form of molybdenum cofactor) [Neumann 2006]; molybdenum cofactor (structure-function analysis, mechanism, overview) [Nishino 2008]; NAD+ [Nishino 2008, Schumann 2008, BRENDA reference 704636, Wang 2017a, Wang 2016, Wang 2017b, Hall 2014]; molybdenum cofactor (binding involves residues GluB730, GlnA102, CysA103, CysA106, CysA134, and CysA13 of the alpha and beta subunits) [Schumann 2008]; [2Fe-2S] cluster [Schumann 2008]; FAD [Wang 2017a]; molybdenum cofactor [Wang 2017a]; the purified wild-type XDH contains 2.80 iron, 0.94 FAD, and 0.72 Moco per (alphabeta)2 tetrameric subunit, Split178 has 2.73 iron, 0.95 FAD, and 0.70 Moco per (alphabetagamma)2 hexameric subunit, while Split166 incorporates 3.51 iron, 0.95 FAD, and 0.95 Moco per (alphabetagamma)2 hexamer [Wang 2017a]; [2Fe-2S]-center [Wang 2017a, Wang 2017b, Reschke 2017]; FAD (a molybdenum-containing flavoprotein) [Wang 2016]; molybdenum cofactor (a molybdenum-containing flavoprotein) [Wang 2016]; cofactor domain amino acid sequence comparisons, overview. XDH consists of 3 redox center domains, XDH consists of 3 redox center domains, one of which contains 2 distinct iron-sulfur clusters ([2Fe-2S]), another that includes a flavin adenine dinucleotide (FAD), and a third that incorporates a sulfurated molybdenum cofactor (Moco). The [2Fe-2S] domain is more conserved than the Moco domain, and the FAD domain is the least conserved one between different species. Rhodobacter capsulatus alpha2beta2 XDH arranges the FAD and [2Fe-2S] domains and the Moco domain into 2 separate subunits [Wang 2016]; [2Fe-2S]-center (XDH consists of 3 redox center domains, one of which contains 2 distinct iron-sulfur clusters ([2Fe-2S])) [Wang 2016]; FAD (a molybdenum-containing flavoenzyme) [Wang 2017b]; molybdenum cofactor (Moco) [Wang 2017b]; molybdenum cofactor (MoCo, the metal ion binds a molybdopterin (MPT) molecule via its dithiolene function and terminal sulfur and oxygen groups) [Reschke 2017]
Metals and ions in Rhodobacter capsulatus: Fe (8 atoms iron per mol enzyme) [Aretz 1981]; Mo (2 molybdenum per mol enzyme) [Aretz 1981]; Iron (FeS center, EPR spectra, wild type 3.7 mol per subunit, active form of mutant R135C 2.8 mol per subunit, inactive form of mutant R135C 1.2 mol per subunit) [Leimkuhler 2003]; Molybdenum (active form of mutant R135C Moco content 97%, inactive form of mutant R135C Moco content 3.8%) [Leimkuhler 2003]; Molybdenum (protein XdhC binds molybdenum cofactor in stoichiometric amounts, which subsequently can be inserted into molybdenum-free apoxanthine dehydrogenase. Protein XdhC is required for the stabilization of the sulfurated form of molybdenum cofactor) [Neumann 2006]; Iron (the enzyme is a molybdo-flavoprotein, the enzyme tetramer contains two [2Fe-2S] clusters) [Schumann 2008]; Molybdenum (the enzyme is molybdo-flavoprotein, one cofactor molecule per enzyme tetramer) [Schumann 2008]; Fe2+ in a [Fe4-S4] domain [Cao 2011]; Molybdenum [Cao 2011]; Fe2+ (in the [2Fe-2S] center) [Wang 2017a, Wang 2016]; Molybdenum (in the molybdenum cofactor) [Wang 2017a]; the purified wild-type XDH contains 2.80 iron, 0.94 FAD, and 0.72 Moco per (alphabeta)2 tetrameric subunit, Split178 has 2.73 iron, 0.95 FAD, and 0.70 Moco per (alphabetagamma)2 hexameric subunit, while Split166 incorporates 3.51 iron, 0.95 FAD, and 0.95 Moco per (alphabetagamma)2 hexamer [Wang 2017a]; Molybdenum (a molybdenum-containing flavoprotein) [Wang 2016]; Fe2+ (in the [Fe2-S2] redox center) [Wang 2017b]; Molybdenum (molybdenum-containing flavoenzyme, in the molybdenum cofactor (Moco)) [Wang 2017b]; Molybdenum (in the molybdenum cofactor, the metal ion binds a molybdopterin (MPT) molecule via its dithiolene function and terminal sulfur and oxygen groups. Oxidized wild-type and mutant Q179A reveal a similar Mo(VI) ion with each one molybdopterin, Mo=O, Mo-O-, and Mo=S ligand, and a weak Mo-O(E730) bond at alkaline pH) [Reschke 2017]
Activators (+) in Rhodobacter capsulatus: activation mechanism based on the results of mutations at the positions of the second Glu and Arg residues, overview [Nishino 2008]
Inhibitors (-) in Rhodobacter capsulatus: 4-hydroxypyrazolo(3,4-d)pyrimidine (i.e. allopurinol; inhibition by direct coordination of the reaction product alloxanthine, to the molybdenum via a nitrogen atom) [Truglio 2002]; 1-methylhypoxanthine (17% inhibition of xanthine dehydrogenase at 0.25 mM) [Aretz 1981]; 8-Azaadenine (complete inhibition of xanthine dehydrogenase at 0.2 mM) [Aretz 1981]; 8-Azaguanine (complete inhibition of xanthine dehydrogenase at 0.2 mM) [Aretz 1981]; 8-azohypoxanthine (40% inhibition of xanthine dehydrogenase at 0.25 mM) [Aretz 1981]; adenine (competitive inhibition, Ki: 0.05 mM) [Aretz 1981]; Urate (competitive inhibition of xanthine dehydrogenase, Ki: 0.144 mM) [Aretz 1981]; xanthine (40% inhibition of xanthine dehydrogenase at 0.25 mM) [Aretz 1981]; no substrate inhibition [Leimkuhler 2004]; allopurinol (i.e. 1-H-pyrazolo [3,4-d] pyrimidine-4-one) [BRENDA reference 704636]; oxypurinol [BRENDA reference 704636]; pterin-6-aldehyde (competitive inhibition pattern, mechanism of inhibitor binding at the active site, overview) [BRENDA reference 704636]; alloxanthine a mechanism-based inhibitor, binding structure, overview. Inhibition mechanism involves binding to molybdenum, overview [Cao 2011]; allopurinol [Kalimuthu 2012]
Ki in Rhodobacter capsulatus: 0.001 mM for oxypurinol [BRENDA reference 704636]; 0.1036 mM for pterin-6-aldehyde (pH 7.5, 25°C) [BRENDA reference 704636]
KM in Rhodobacter capsulatus: 0.0325 mM for xanthine [Aretz 1981]; 0.0525 mM for hypoxanthine [Aretz 1981]; 0.0612 mM for NAD+ [Aretz 1981]; 0.064 mM for xanthine (wild-type, pH 7.8, 25°C) [Leimkuhler 2004]; 0.103 mM for NAD+ (wild-type, pH 7.8, 25°C) [Leimkuhler 2004]; 0.163 mM for xanthine (mutant E232A, pH 7.8, 25°C) [Leimkuhler 2004]; rapid reaction kinetic parameters for substrates xanthine, 2-thioxanthine, 6-thioxanthine, 1-methylxanthine, 2-hydroxy-6-methylpurine, and 2,6-diaminopurine, in wild-type and mutants R310K and R310M [Pauff 2007]; 2-position hydroxylation is crucial for 8-position hydroxylation. Stopped-flow studies indicate that the rate-limiting step of the reductive half-reaction is not electron transfer from the xanthine substrate to the molybdenum center, but product release [Nishino 2008]; 0.0227 mM for xanthine (pH 7.8, 25°C, mutant Q102G, with NAD+) [Schumann 2008]; 0.0293 mM for xanthine (pH 7.8, 25°C, mutant Q102A, with NAD+) [Schumann 2008]; 0.0328 mM for NAD+ (pH 7.8, 25°C, wild-type enzyme) [Schumann 2008]; 0.0373 mM for NAD+ (pH 7.8, 25°C, mutant Q102G) [Schumann 2008]; 0.0402 mM for NAD+ (pH 7.8, 25°C, mutant Q102A) [Schumann 2008]; 0.0442 mM for xanthine (pH 7.8, 25°C, wild-type enzyme, with NAD+) [Schumann 2008]; 0.0809 mM for DCPIP (pH 7.8, 25°C, mutants Q102A and Q102G) [Schumann 2008]; 0.0823 mM for DCPIP (pH 7.8, 25°C, wild-type enzyme) [Schumann 2008]; Michaelis-Menten steady-state kinetics, overview [Wang 2017a]; 0.036 mM for NAD+ (pH 8.5, 40°C, Split166 mutant) [Wang 2017a]; 0.036 mM for NAD+ (pH 8.5, 40°C, Split178 mutant) [Wang 2017a]; 0.044 mM for NAD+ (pH 8.5, 40°C, wild-type enzyme) [Wang 2017a]; 0.055 mM for xanthine (pH 8.5, 40°C, Split178 mutant) [Wang 2017a]; 0.068 mM for xanthine (pH 8.5, 40°C, wild-type enzyme) [Wang 2017a]; 0.096 mM for xanthine (pH 8.5, 40°C, Split166 mutant) [Wang 2017a]; steady-state kinetics and reductive half-reaction, stopped flow kinetics, kinetic analysis of wild-type and mutant xanthine dehydrogenases, overview. kred, the limiting rate constant for reduction at high [xanthine], is significantly compromised in the mutant variant E232Q, a result that is inconsistent with Glu232 being neutral in the active site of the wild-type enzyme. The ionized Glu232 of wild-type enzyme plays an important role in catalysis by discriminating against the monoanionic form of substrate, effectively increasing the pKa of the substrate by two pH units and ensuring that at physiological pH the neutral form of the substrate predominates in the Michaelis complex. The product release is principally rate-limiting in catalysis. The disparity in rate constants for the chemical step of the reaction and product release is not as great in the bacterial enzyme as compared with the vertebrate forms. The faster turnover observed with the bacterial enzyme isdue to a faster rate constant for product release than is seen with the vertebrate enzyme [Hall 2014]
kcat in Rhodobacter capsulatus: 4.4 s-1 for xanthine (mutant E232A, pH 7.8, 25°C) [Leimkuhler 2004]; 108 s-1 for xanthine (wild-type, pH 7.8, 25°C) [Leimkuhler 2004]; 31.6 s-1 for xanthine (pH 7.8, 25°C, mutant Q102G, with DCIP) [Schumann 2008]; 34.3 s-1 for xanthine (pH 7.8, 25°C, mutant Q102A, with DCIP) [Schumann 2008]; 39.5 s-1 for xanthine (pH 7.8, 25°C, mutant Q102A, with NAD+) [Schumann 2008]; 40.6 s-1 for xanthine (pH 7.8, 25°C, mutant Q102G, with NAD+) [Schumann 2008]; 66.1 s-1 for xanthine (pH 7.8, 25°C, wild-type enzyme, with DCIP) [Schumann 2008]; 77.5 s-1 for xanthine (pH 7.8, 25°C, wild-type enzyme, with NAD+) [Schumann 2008]; 19 s-1 for NAD+ (pH 8.5, 40°C, Split166 mutant) [Wang 2017a]; 22 s-1 for xanthine (pH 8.5, 40°C, Split166 mutant) [Wang 2017a]; 93 s-1 for xanthine (pH 8.5, 40°C, wild-type enzyme) [Wang 2017a]; 111 s-1 for NAD+ (pH 8.5, 40°C, wild-type enzyme) [Wang 2017a]; 191 s-1 for NAD+ (pH 8.5, 40°C, Split178 mutant) [Wang 2017a]; 200 s-1 for xanthine (pH 8.5, 40°C, Split178 mutant) [Wang 2017a]
kcat/KM in Rhodobacter capsulatus: 230 mM-1 s-1 for xanthine (pH 8.5, 40°C, Split166 mutant) [Wang 2017a]; 530 mM-1 s-1 for NAD+ (pH 8.5, 40°C, Split166 mutant) [Wang 2017a]; 1367 mM-1 s-1 for xanthine (pH 8.5, 40°C, wild-type enzyme) [Wang 2017a]; 2520 mM-1 s-1 for NAD+ (pH 8.5, 40°C, wild-type enzyme) [Wang 2017a]; 3640 mM-1 s-1 for xanthine (pH 8.5, 40°C, Split178 mutant) [Wang 2017a]; 5310 mM-1 s-1 for NAD+ (pH 8.5, 40°C, Split178 mutant) [Wang 2017a]
Specific activity in Rhodobacter capsulatus: 35.9 µmol/min/mg [Aretz 1981]; 17.5 µmol/min/mg (purified enzyme, pH and temperature not specified in the publication) [Wang 2016]
Function in Rhodobacter capsulatus: physiological function (xanthine oxidoreductase catalyzes the oxidation of hypoxanthine to xanthine or xanthine to uric acid in the metabolic pathway of purine degradation) [Nishino 2008]; active site structure, overview [Cao 2011]; evolution (XDHs are widely distributed in all eukarya, bacteria and archaea domains, phylogenetic analysis) [Wang 2016]; the Rhodobacter capsulatus XDH cannot be converted to oxidase form by neither proteolytic cleavage nor oxidation of specific cysteine residues [Wang 2016]; physiological function (XDHs play significant roles in various cellular processes, including purine catabolism and production of reactive oxygen species (ROS) and nitric oxide (NO) in both physiological and pathological contexts. Physiological roles and applications of bacterial XDHs, overview) [Wang 2016]; the biosynthesis of functionally active XDH is a multi-step process requiring a series of helper proteins to aid the formation of cofactors and apoproteins and their ordered assembly, in vivo biosynthetic mechanism of active xanthine dehydrogenase in schematic overview. NifS is a cysteine desulfurase, which catalyzes the sulfur transfer from L-cysteine to Moco to form Mo-S bond. Chaperone XDHC binds stoichiometric amount of Moco as a scaffold protein, interacts with NifS for the sulfuration of Moco, protects sulfurated Moco from oxidation, and further transfers to XDH [Wang 2017b]; evolution (the enzyme belongs to the xanthine oxidase family) [Reschke 2017]; analysis of the mechanism of transfer of an oxygen atom to the substrate [Reschke 2017]; XDH active site structure with conserved Glu232 and Arg310 residues. Analysis of crystal structure of xanthine dehydrogenase, PDB ID 2W3S, where an ionized glutamate 802/232 acts as a hydrogen bonding acceptor from the substrate N3 nitrogen [Hall 2014]
Localisation in Rhodobacter capsulatus: cytosol [BRENDA reference 704636]
Source tissue in Rhodobacter capsulatus: cell culture [Truglio 2002]; cell culture (inducible) [Aretz 1981]
Post-translational modification in Rhodobacter capsulatus: flavoprotein [Schumann 2008]
Variants in Rhodobacter capsulatus: R135C (mutation corresponding to human protein variant of a patient suffering from xanthinuria I. Mutation results in an active (alphabeta)2 heterotetrameric form besides an inactive alphabeta heterodimeric form missing the FeSI center) [Leimkuhler 2003]; E232A (decrease in kcat value, increase in KM-value) [Leimkuhler 2004]; E730A (no enzymic activity) [Leimkuhler 2004]; E730D (no enzymic activity) [Leimkuhler 2004]; E730Q (no enzymic activity) [Leimkuhler 2004]; E730R (no enzymic activity) [Leimkuhler 2004]; R310K (absorption spectra similar to wild-type. 20fold decrease of kred-value) [Pauff 2007]; R310K (kred, the limiting rate of enzyme reduction by substrate at high substrate concentration is 20-fold decreased) [Pauff 2007]; R310M (absorption spectra similar to wild-type. 20000fold decrease of kred-value) [Pauff 2007]; R310M (kred, the limiting rate of enzyme reduction by substrate at high substrate concentration is 20000-fold decreased) [Pauff 2007]; C134A/C136A (site-directed mutagenesis, an inactive subunit A mutant) [Schumann 2008]; C44A/C47A (site-directed mutagenesis, an instable subunit A mutant that cannot be purified) [Schumann 2008]; E220R/D517R (site-directed mutagenesis, a subunit B mutant that is mainly dimeris incontrast to the tetrameric wild-type enzyme, inactive mutant) [Schumann 2008]; Q102A (site-directed mutagenesis, a subunit A mutant that shows altered metal content and reduced KM and Kcat with xanthine compared to the wild-type enzyme) [Schumann 2008]; Q102G (site-directed mutagenesis, a subunit A mutant that shows altered metal content and reduced KM and Kcat with xanthine compared to the wild-type enzyme) [Schumann 2008]; EB232Q (catalytically inactive active site mutant, inactive desulfo enzyme form) [BRENDA reference 704636]; R330M the activity with substrate 2-hydroxy-6-methylpurine is only slightly affected [Cao 2011]; pH-dependent bioelectrocatalytic activity of the redox enzyme xanthine dehydrogenase (XDH) in the presence of sulfonated polyaniline PMSA1 (poly(2-methoxyaniline-5-sulfonic acid)-co-aniline), electron transfer from the hypoxanthine (HX)-reduced enzyme to the polymer. The enzyme shows bioelectrocatalytic activity on indium tin oxide (ITO) electrodes, when the polymer is present. Depending on solution pH, different processes can be identified. Not only product-based communication with the electrode but also efficient polymer-supported bioelectrocatalysis occur. Substrate-dependent catalytic currents can be obtained in acidic and neutral solutions, although the highest activity of XDH with natural reaction partners is in the alkaline region. Operation of the enzyme electrode without addition of the natural cofactor of XDH is feasible. Macroporous ITO electrodes are used as an immobilization platform for the fabrication of HX-sensitive electrodes. The efficient polymer/enzyme interaction can be advantageously combined with the open structure of an electrode material of controlled pore size, resulting in good processability, stability, and defined signal transfer in the presence of a substrate. Method development and evaluation, overview [Sarauli 2016]
Variants in Rhodobacter capsulatus: two (alphabetagamma)2 XDH variants, Split166 and Split178, are designed and constructed by splitting the small subunit (alphabeta)2 XDH at the N- and C-terminal ends of the L167-A178 peptide linking the iron-sulfur clusters and flavin adenine dinucleotide domains, respectively. Subunit composition of recombinant wild-type and split XDHsAs, overview. As for the co-substrate NAD+, mutant Split178 has a 1.07fold increased catalytic efficiency, while Split166 has a 3.8fold decreased catalytic efficiency compared to the wild-type XDH, for the substrate xanthine, the Split178 variant shows 1.21fold increased turnover number and 1.66fold increased catalytic efficiency, while the mutant Split166 shows a 4.31fold decrease in comparison to the wild-type enzyme [Wang 2017a]; succesfull mechanism-based metabolic engineering of Escherichia coli strain BL21(DE3) cell factory for production of functionally active, highly-producing xanthine dehydrogenase by co-overexpression of enzyme XDH from Rhodobacter capsulatus with three global regulators (IscS, TusA and NarJ) and four chaperone proteins (DsbA, DsbB, NifS and XdhC) to aid the formation and ordered assembly of three redox center cofactors of Rhodobacter capsulatus XDH in Escherichia coli. NifS is a cysteine desulfurase, which catalyzes the sulfur transfer from L-cysteine to Moco to form Mo-S bond. Chaperone XDHC binds stoichiometric amount of Moco as a scaffold protein, interacts with NifS for the sulfuration of Moco, protects sulfurated Moco from oxidation, and further transfers to XDH, method devlopment, overview. Three helper proteins, NifS, IscS and DsbB improve the specific activity of RcXDH significantly by 30%, 94% and 49%, respectively. The combination of NifS and IscS synergistically increases the specific activity by 1.29fold, and enhances the total enzyme activity by an impressive 3.9fold [Wang 2017b]; E730A (crystal structure determination and analysis, comparison with wild-type enzyme structure, the sulfido is replaced with an oxo ligand in the inactive E730A mutant, further showing another oxo and one Mo-OH ligand at Mo, which are independent of pH) [Reschke 2017]; the enzyme mutants show alterations in the Mo site structure, which changes in a pH range of 5-10, and in the influence of amino acids (Glu730 and Gln179) close to molybdenum cofactor in wild-type, and Q179A and E730A mutants, enzyme kinetics and quantum chemical studies, overview [Reschke 2017]; Q179A (crystal structure determination and analysis, comparison with wild-type enzyme structure, a similar acidic pK for the wild-type and Q179A variants, as well as the metrical parameters of the Mo site and density functional theory calculations, suggested protonation at the equatorial oxo group. Oxidized wild-type and mutant Q179A reveal a similar Mo(VI) ion with each one molybdopterin, Mo=O, Mo-O-, and Mo=S ligand, and a weak Mo-O(E730) bond at alkaline pH) [Reschke 2017]
Variants in Rhodobacter capsulatus: E232A (site-directed mutagenesis, the mutant exhibits a 12fold decrease in kred compared to wild-type) [Hall 2014]; E232Q (site-directed mutagenesis, kred, the limiting rate constant for reduction at high [xanthine], is significantly compromised in the mutant variant E232Q, the mutant exhibits a 12fold decrease in kred, a result that is inconsistent with Glu232 being neutral in the active site of the wild-type enzyme) [Hall 2014]
Subunits in Rhodobacter capsulatus: tetramer (4 * 84200, SDS-PAGE) [Aretz 1981]; structural comparison of xanthine dehydrogenase and xanthine oxidase, EC 1.17.3.2, overview [Nishino 2008]; heterotetramer ((alphabeta)2 structure, mechanism of assembly and cofactor insertion on two different polypeptides: dimerization of the (alphabeta) subunits has to precede molybdenum cofactor insertion, the two subunits act independently without cooperativity, incomplete assembly of FeSI impairs the formation of the XDH (alphabeta)2 heterotetramer and, thus, insertion of the molybdenum cofactor into the enzyme, overview) [Schumann 2008]; tetramer ((alphabeta)2 heterotetramer) [BRENDA reference 704636]; heterotetramer alpha2beta2 [Cao 2011]; heterohexamer (an (alphabetagamma)2 heterohexameric enzyme) [Wang 2017a]; enzyme structure comparisons, overview [Wang 2017a]; bacterial XDHs, including Rhodobacter capsulatus, Pseudomonas putida and Streptomyces cyanogenus, are found in the alpha2, alpha4, (alphabeta)2, (alphabeta)4 and alphabetagamma forms [Wang 2016]; tetramer (2 * 50000, alpha-subunit, + 2 * 80000, beta-subunit, alpha2beta2) [Wang 2016]
Molecular weight in Rhodobacter capsulatus: 84200 Da (4 * 84200, SDS-PAGE) [Aretz 1981]; 345000 Da (gel filtration) [Aretz 1981]; 270000 Da [Wang 2016]
pH optimum in Rhodobacter capsulatus: 8.3 [Aretz 1981]; 7.5-7.8 (assay at) [Schumann 2008]; 7.5 (assay at) [BRENDA reference 704636]; 7 (assay at) [Kalimuthu 2012]; 8 [Sarauli 2016]; 8.5 [Wang 2017a]; 7.5-8.5 [Wang 2016]; 7.9 (assay at) [Hall 2014]
pH range in Rhodobacter capsulatus: 4.5-9 (the enzyme is highly active at pH 5.0-8.0, shows low activity at pH 9.0, and is inactive above) [Sarauli 2016]; 4-11.5 (activity range, bell-shaped pH-activity relationships for both the recombinant split variants) [Wang 2017a]; comparison of the pH dependence of both kred and kred/Kd from reductive half-reaction experiments between wild-type enzyme and mutant E232Q, overview. The ionized Glu232 of wild-type enzyme plays an important role in catalysis by discriminating against the monoanionic form of substrate, effectively increasing the pKa of the substrate by two pH units and ensuring that at physiological pH the neutral form of the substrate predominates in the Michaelis complex [Hall 2014]
Temperature optimum in Rhodobacter capsulatus: 37 °C (highest activity, but unstable) [Aretz 1981]; 25 °C (assay at) [Schumann 2008, BRENDA reference 704636, Sarauli 2016, Hall 2014]; 40 °C (assay at) [Wang 2017a]; 35-40 °C [Wang 2016]
pH stability in Rhodobacter capsulatus: 4-11.5 (both the recombinant split variants display similar bell-shaped pH-activity relationships with the optimum activity at pH 8.5 and remain stable in buffers ranging from pH 4.0-11.5 after incubation at 25°C for 24 h) [Wang 2017a]
Thermal stability in Rhodobacter capsulatus: 37 °C (stable for 4 min) [Aretz 1981]; 51.6 °C (t1/2 for the wild-type enzyme, pH 8.5, 30 min) [Wang 2017a]; 63 °C (t1/2 for the mutant Split166 enzyme, pH 8.5, 30 min) [Wang 2017a]; 63.2 °C (t1/2 for the mutant Split178 enzyme, pH 8.5, 30 min) [Wang 2017a]; 65 °C (all the XDHs exhibit a bell-shaped temperature-activity relationship with maximum activity at 40°C, the recombinant split variants are more thermostable than the wild-type. Both Split166 and Split178 maintain about 60% of maximal activity at 65°C, while the wild-type shows below 20% remaining activity after 30 min) [Wang 2017a]
Crystal structure in Rhodobacter capsulatus: 2.7 A resolution, direct coordination of alloxanthine to the molybdenum via a nitrogen atom [Truglio 2002]; purified recombinant wild-type enzyme and subunit beta mutants E232A and E232Q with or without molybdenum cofactor, hanging drop vapor diffusion method, 15 mg/ml protein in 50 mM Tris-HCl, pH 7.5, 1 mM EDTA, 200 mM NaCl,and 2.5 mM dithiothreitol are mixed 1 mM NAD+ and inhibitor pterin-6-aldehyde and with the reservoir solution containing 6-8 mM BaCl2, 6-8% polyethylene glycol 8000, 100 mM Tris-HCl, pH 8.3, 5-25mM dithiothreitol, and 3-4% isopropanol, whereas the EB232Q variant is mixed in a 1:2 ratio with the same reservoir solution, X-ray diffraction structure determination and analysis at 2.6-3.4 A resolution, overview [BRENDA reference 704636]; crystal structure determination of the free enzyme and the enzyme in complex with inhibitor alloxanthine [Cao 2011]; crystal structure determination [Wang 2016]

References:
[Truglio 2002] Truglio, J.J.; Theis, K.; Leimkuhler, S.; Rappa, R.; Rajagopalan, K.V.; Kisker, C. Crystal structures of the active and alloxanthine-inhibited forms of xanthine dehydrogenase from Rhodobacter capsulatus (2002), Structure, 10, 115-125.
[Aretz 1981] Aretz, W.; Kaspari, H.; Klemme, J.H. Molecular and kinetic characterization of xanthine dehydrogenase from the phototrophic bacterium Rodopseudomonas capsulata (1981), Z. Naturforsch. C, 36, 933-941.
[Leimkuhler 2003] Leimkuhler, S.; Hodson, R.; George, G.N.; Rajagopalan, K.V. Recombinant Rhodobacter capsulatus xanthine dehydrogenase, a useful model system for the characterization of protein variants leading to xanthinuria I in humans (2003), J. Biol. Chem., 278, 20802-20811.
[Leimkuhler 2004] Leimkuhler, S.; Stockert, A.L.; Igarashi, K.; Nishino, T.; Hille, R. The role of active site glutamate residues in catalysis of Rhodobacter capsulatus xanthine dehydrogenase (2004), J. Biol. Chem., 279, 40437-40444.
[Neumann 2006] Neumann, M.; Schulte, M.; Juenemann, N.; Stoecklein, W.; Leimkuehler, S. Rhodobacter capsulatus XdhC is involved in molybdenum cofactor binding and insertion into xanthine dehydrogenase (2006), J. Biol. Chem., 281, 15701-15708.
[Pauff 2007] Pauff, J.M.; Hemann, C.F.; Juenemann, N.; Leimkuehler, S.; Hille, R. The role of arginine 310 in catalysis and substrate specificity in xanthine dehydrogenase from Rhodobacter capsulatus (2007), J. Biol. Chem., 282, 12785-12790.
[Nishino 2008] Nishino, T.; Okamoto, K.; Eger, B.T.; Pai, E.F.; Nishino, T. Mammalian xanthine oxidoreductase - mechanism of transition from xanthine dehydrogenase to xanthine oxidase (2008), FEBS J., 275, 3278-3289.
[Schumann 2008] Schumann, S.; Saggu, M.; Moeller, N.; Anker, S.D.; Lendzian, F.; Hildebrandt, P.; Leimkuehler, S. The mechanism of assembly and cofactor insertion into Rhodobacter capsulatus xanthine dehydrogenase (2008), J. Biol. Chem., 283, 16602-16611.
[BRENDA reference 704636] BRENDA reference 704636 
[Cao 2011] Cao, H.; Pauff, J.; Hille, R. Substrate orientation and the origin of catalytic power in xanthine oxidoreductase (2011), Indian J. Chem., 50, 355-362.
[Kalimuthu 2012] Kalimuthu, P.; Leimkuehler, S.; Bernhardt, P.V. Catalytic electrochemistry of xanthine dehydrogenase (2012), J. Phys. Chem. B, 116, 11600-11607.
[Sarauli 2016] Sarauli, D.; Borowski, A.; Peters, K.; Schulz, B.; Fattakhova-Rohlfing, D.; Leimkuehler, S.; Lisdat, F. Investigation of the pH-dependent impact of sulfonated polyaniline on bioelectrocatalytic activity of xanthine dehydrogenase (2016), ACS Catal., 6, 7152-7159 .
[Wang 2017a] Wang, C.; Li, G.; Zhang, C.; Xing, X. Enhanced catalytic properties of novel (alphabetagamma)2 heterohexameric Rhodobacter capsulatus xanthine dehydrogenase by separate expression of the redox domains in Escherichia coli (2017), Biochem. Eng. J., 119, 1-8 .
[Wang 2016] Wang, C.H.; Zhang, C.; Xing, X.H. Xanthine dehydrogenase an old enzyme with new knowledge and prospects (2016), Bioengineered, 7, 395-405 .
[Wang 2017b] Wang, C.H.; Zhang, C.; Xing, X.H. Metabolic engineering of Escherichia coli cell factory for highly active xanthine dehydrogenase production (2017), Biores. Technol., 245, 1782-1789 .
[Reschke 2017] Reschke, S.; Mebs, S.; Sigfridsson-Clauss, K.G.; Kositzki, R.; Leimkuehler, S.; Haumann, M.; Inorg. Chem. 56, 2165-2176 (2017) Protonation and sulfido versus oxo ligation changes at the molybdenum cofactor in xanthine dehydrogenase (XDH) variants studied by X-ray absorption spectroscopy
[Hall 2014] Hall, J.; Reschke, S.; Cao, H.; Leimkuehler, S.; Hille, R. The reductive half-reaction of xanthine dehydrogenase from Rhodobacter capsulatus the role of Glu232 in catalysis (2014), J. Biol. Chem., 289, 32121-32130 .